Pathway: AMP biosynthesis via salvage pathway
Organism: Thermotoga neapolitana

Class: Purine metabolism

Sub-pathway: AMP from ADP
Step 1 of 1: Adenylate kinase, gene adk, UniProt Q8GGL2, EC 2.7.4.3
  AMP + ATP = 2 ADP [RHEA:12973]
  Location: Cytoplasm
  Function: Catalyzes the reversible transfer of the terminal phosphate group between ATP and AMP. Plays an important role in cellular energy homeostasis and in adenine nucleotide metabolism.
  Evidence for the pathway: by sequence model
